Malondialdehyde
Drosophila melanogaster, Comparative Toxicogenomics Database, MeSH D008315

Interactions in context:
- [APP protein modified form results in increased oxidation of Lipids] which results in increased abundance of Malondialdehyde (PMID 35247505)
- lomatin inhibits the reaction [[APP protein modified form results in increased oxidation of Lipids] which results in increased abundance of Malondialdehyde] (PMID 35247505)

Effects on cell and tissue processes:
- [Ozone results in increased cellular response to oxidative stress] which results in increased abundance of Malondialdehyde (PMID 39151609)
- [5-hydroxymethylfurfural results in increased detection of oxidative stress] which results in increased abundance of Malondialdehyde, in Embryo, Nonmammalian (PMID 38754806)
- Ellagic Acid inhibits the reaction [[[Rotenone results in increased detection of oxidative stress] which results in increased lipid oxidation] which results in increased abundance of Malondialdehyde] (PMID 37294177)
- [[Rotenone results in increased detection of oxidative stress] which results in increased lipid oxidation] which results in increased abundance of Malondialdehyde (PMID 37294177)
- diosquinone inhibits the reaction [[Rotenone affects lipid catabolic process] which results in increased abundance of Malondialdehyde], in Head (PMID 32937168)
- [Rotenone affects lipid catabolic process] which results in increased abundance of Malondialdehyde, in Head (PMID 32937168)
- [5-hydroxymethylfurfural results in increased lipid oxidation] which results in increased abundance of Malondialdehyde, in Embryo, Nonmammalian (PMID 38754806)
- [Dichlorvos results in increased lipid oxidation] which results in increased abundance of Malondialdehyde, in Tissues (PMID 25746179)
- [mancozeb results in increased lipid oxidation] which results in increased abundance of Malondialdehyde, in Tissues (PMID 30116484)
- MTH gene mutant form inhibits the reaction [[Dichlorvos results in increased lipid oxidation] which results in increased abundance of Malondialdehyde], in Tissues (PMID 25746179)
